EC 4.1.1.4: acetoacetate decarboxylase (BRENDA)
Reaction: acetoacetate = acetone + CO2
Class: Lyases > Carbon-carbon lyases > Carboxy-lyases
Synonyms: ADC, AADC, Decarboxylase, acetoacetate, Acetoacetic decarboxylase, Polymyxin MI, AAD, CP 28/CP 29, acetoacetic acid decarboxylase, AADase
KEGG pathways: Butanoate metabolism
MetaCyc pathways: acetone degradation I (to methylglyoxal); acetone degradation III (to propane-1,2-diol); isopropanol biosynthesis (engineered); ketogenesis; pyruvate fermentation to acetone

Protein:
- Paenibacillus polymyxa A-57, Clostridium acetobutylicum, Paenibacillus polymyxa, Pseudomonas putida, Clostridium acetobutylicum EA 2018 [Kimura 1986, Rozzel 1984, Benner 1981, Kluger 1974, Fridovich 1972, Autor 1970a, Autor 1970b, Westheimer 1969, Tagaki 1968a, Tagaki 1968b, Tagaki 1968c, Tagaki 1968d, Fridovich 1968, Neece 1967, O'Leary 1968, Ballongue 1985, Matiasek M.G.; Choudhury K.; Nemecek-Marshall 2001, Jiang 2009, Hoenicke 2014]
- ATCC 35319; Ruminiclostridium cellulolyticum [Ravagnani 2000]
- ATCC 824; Clostridium acetobutylicum [Petersen 1990, Ravagnani 2000]
- DSM 792; Clostridium acetobutylicum [Gerischer 1990]
- NCIMB 8052; Clostridium beijerinckii NCIMB 8052 [Ravagnani 2000]
- NCIMB 8052; no activity; Clostridium beijerinckii [Ravagnani 2000]
- in addition to the intracellular enzyme, the extracellular produced polymyxin MI catalyzes the reaction; Paenibacillus polymyxa [Kimura 1986]
- no activity; Clostridium beijerinckii AA243 [Ravagnani 2000]
- strain ATCC 824; Clostridium acetobutylicum [Hanai 2007]
- strain NRRL B592, and strain NRRL B593; Clostridium beijerinckii [Yan 1988]
- wild-type and mutant enzymes K115C, K115Q, K116C, K116N and K116R; Clostridium acetobutylicum [Highbarger 1996]
- adc (A6M020) (gene aadc); Clostridium beijerinckii, Clostridium beijerinckii NCIMB 8052 [Han 2011]
- adc (P23670); Clostridium acetobutylicum, Clostridium acetobutylicum DSM 792, Clostridium acetobutylicum JCM 1419, Clostridium acetobutylicum LMG 5710, Clostridium acetobutylicum VKM B-1787 [Ho 2009, Ishikita 2010, Min 2013, Liu 2017, Yang 2019]
- adc (P23670) (gene aadc); Clostridium acetobutylicum [Han 2011]
- adc (P23670) (strain ATCC 824); Clostridium acetobutylicum [Jojima 2008]
- adc (Q7NSA6); Chromobacterium violaceum [Ho 2009, Ishikita 2010]

Reaction and mechanism:
- acetoacetate = acetone + CO2 (Schiff base intermediate); Clostridium acetobutylicum [Highbarger 1996]
- acetoacetate = acetone + CO2 (mechanism); Clostridium acetobutylicum [Tagaki 1968b, Highbarger 1996]
- acetoacetate = acetone + CO2 (stereochemistry); Clostridium acetobutylicum [Benner 1981]
- acetoacetate = acetone + CO2 (the enzyme catalyzes the reaction with net racemization); Clostridium acetobutylicum [Rozzel 1984]

Natural substrates and products:
- acetoacetate decarboxylase from Clostridium acetobutylicum can act as a biocatalyst for decarboxylation of levulinic acid; Clostridium acetobutylicum [Min 2013]
- acetoacetate + H+ -> acetone + CO2; Pseudomonas putida, Paenibacillus polymyxa, Clostridium beijerinckii, Clostridium acetobutylicum, Ruminiclostridium cellulolyticum, Clostridium beijerinckii NCIMB 8052, Clostridium beijerinckii AA243, Clostridium acetobutylicum DSM 792, Clostridium acetobutylicum JCM 1419, Clostridium acetobutylicum LMG 5710, Clostridium acetobutylicum VKM B-1787 [Matiasek M.G.; Choudhury K.; Nemecek-Marshall 2001, Ravagnani 2000, Han 2011, Min 2013, Hoenicke 2014, Liu 2017, Yang 2019]
- Acetoacetate -> ? (induction by linear acids from C1 to C4, whereas branched acids and linear acids from C5 to C7 are not inducers); Clostridium acetobutylicum [Ballongue 1985]
- Acetoacetate -> ? (the enzyme is involved in the metabolic pathway of isopropanol); Clostridium beijerinckii [Yan 1988]

Substrates and products:
- catalyzes the exchange of deuterium or tritium into the alpha position of cyclohexanone or 2-butanone; Clostridium acetobutylicum [Benner 1981]
- (+)-2-Methyl-3-oxobutyrate -> Butane-2-one + CO2; Clostridium acetobutylicum [Rozzel 1984]
- (-)-2-Oxocyclohexanecarboxylate -> Cyclohexanone + CO2; Clostridium acetobutylicum [Rozzel 1984]
- 2,4-pentanedione -> ?; Chromobacterium violaceum [Ho 2009]
- 2-Oxo-3-phenylpropionic acid -> Acetophenone + CO2 (i.e. phenylacetoacetate); Clostridium acetobutylicum [Autor 1970b]
- 3-oxo-3-phenylpropionic acid + H+ -> ?; Clostridium acetobutylicum [Fridovich 1972]
- 3-oxopentanoate + H+ -> 2-butanone + CO2; Paenibacillus polymyxa [Matiasek M.G.; Choudhury K.; Nemecek-Marshall 2001]
- 3-oxopentanoate + H+ -> 2-butanone + CO2 (product: products are obtained when heptanoate and not octanoate, pentanoate, decanoate or nonanoate are used as a carbon source in cultures, non-enzymatic decarboxylation is not discarded); Pseudomonas putida [Matiasek M.G.; Choudhury K.; Nemecek-Marshall 2001]
- acetoacetate + H+ -> acetone + CO2; Clostridium acetobutylicum, Clostridium acetobutylicum EA 2018, Chromobacterium violaceum [Hanai 2007, Jojima 2008, Jiang 2009, Ho 2009]
- acetoacetate + H+ -> acetone + CO2 (the AADC activity relies on measurement of CO2 produced as a result of AADC-catalyzed decarboxylation of acetoacetate); Clostridium acetobutylicum, Clostridium beijerinckii, Clostridium beijerinckii NCIMB 8052 [Han 2011]
- acetoacetate + proton -> acetone + CO2; Paenibacillus polymyxa [Matiasek M.G.; Choudhury K.; Nemecek-Marshall 2001]
- Acetoacetate -> Acetone + CO2; Clostridium beijerinckii, Paenibacillus polymyxa, Paenibacillus polymyxa A-57, Clostridium acetobutylicum, Chromobacterium violaceum [Yan 1988, Kimura 1986, Rozzel 1984, Benner 1981, Kluger 1974, Fridovich 1972, Autor 1970a, Autor 1970b, Westheimer 1969, Tagaki 1968a, Tagaki 1968b, Tagaki 1968c, Tagaki 1968d, Fridovich 1968, Neece 1967, O'Leary 1968, Ballongue 1985, Gerischer 1990, Highbarger 1996, Petersen 1990, Ishikita 2010]
- levulinic acid + H+ -> 2-butanone + CO2; Clostridium acetobutylicum [Min 2013]

Activators (+):
- 2,2-azinobis(3-ethylbenzothiazoline-6-sulfonic acid) (activates about 2fold at 5-10 mM); Clostridium acetobutylicum [Min 2013]
- acetate (in pH-controlled cultures, the addition of 20 mM acetate promotes a more vigorous solventogenic fermentation); Clostridium beijerinckii [Ravagnani 2000]
- Butyrate (in pH-controlled cultures, the addition of 20 mM acetate promotes a more vigorous solventogenic fermentation); Clostridium beijerinckii [Ravagnani 2000]
- methyl viologen (activates 6.7fold at 10 mM); Clostridium acetobutylicum [Min 2013]
- spo0A (in gel retardation assays, the C-terminal domains of Spo0A is able to bind fragments of acetoacetate decarboxylase promoter, Spo0A directly controls the shift between acidogenesis and solventogenesis, insertional inactivation of spo0A blocked the formation of solvents); Clostridium beijerinckii [Ravagnani 2000]

Inhibitors (-):
- 2,4-Dinitrophenyl acetate (acetylation and complete inactivation of the enzyme); Clostridium acetobutylicum [O'Leary 1968]
- 2,4-Pentanedione (potent inhibitor); Chromobacterium violaceum, Clostridium acetobutylicum [Ho 2009]
- 2-oxopropane sulfonate; Clostridium acetobutylicum [Fridovich 1972]
- Acetic anhydride (acetylation and complete inactivation of the enzyme); Clostridium acetobutylicum [O'Leary 1968]
- acetonylphosphonate (competitive, rapidly dissociating); Clostridium acetobutylicum [Kluger 1974]
- Acetopyruvate; Clostridium acetobutylicum [Fridovich 1972, Westheimer 1969]
- Acetopyruvate (the enzyme inhibitor compound is an enamine, obtained by the tautomerization of the Schiff base initially formed from inhibitor and enzyme); Clostridium acetobutylicum [Tagaki 1968a]
- Acetylacetone; Paenibacillus polymyxa [Kimura 1986]
- Acetylacetone (potent, reversible); Clostridium acetobutylicum [Fridovich 1972, Fridovich 1968]
- Azure B (slight inhibition at 2-10 mM); Clostridium acetobutylicum [Min 2013]
- beta-Diketones; Clostridium acetobutylicum [Fridovich 1972, Autor 1970b]
- Borohydride; Clostridium acetobutylicum [Fridovich 1972, Autor 1970b]
- Borohydride (acetylacetone or NO3- protects); Clostridium acetobutylicum [Fridovich 1968]
- Borohydride (borohydride plus acetoacetate or 2-oxopropane sulfonate irreversibly inhibits, without affecting the latent decarboxylase. Monovalent anions protect); Clostridium acetobutylicum [Neece 1967]
- Br-; Clostridium acetobutylicum [Westheimer 1969]
- Cl-; Clostridium acetobutylicum [Westheimer 1969]
- Cl3C-CO2-; Clostridium acetobutylicum [Westheimer 1969]
- ClO4-; Paenibacillus polymyxa, Clostridium acetobutylicum [Kimura 1986, Westheimer 1969]
- F-; Clostridium acetobutylicum [Westheimer 1969]
- HCN-; Clostridium acetobutylicum [Fridovich 1972]
- HCN- (inhibitory synergism between cyanide and carbonyl compounds. The effectiveness in descending order: acetaldehyde, acetone, cyclohexanone, methyl ethyl ketone, 3-hexanone, diethyl ketone); Clostridium acetobutylicum [Autor 1970b]
- HSO3-; Paenibacillus polymyxa, Clostridium acetobutylicum [Kimura 1986, Westheimer 1969]
- I-; Clostridium acetobutylicum [Westheimer 1969]
- KCN; Paenibacillus polymyxa [Kimura 1986]
- levulinic acid (substrate inhibition is observed with levulinic acid concentration higher than 5 mM); Clostridium acetobutylicum [Min 2013]
- methylene blue (complete inhibition at 2 mM); Clostridium acetobutylicum [Min 2013]
- Monovalent anions; Clostridium acetobutylicum [Westheimer 1969]
- Monovalent anions (at pH 7.0 and above, monovalent anions are entirely noncompetitive inhibitors, as the pH is lowered the inhibition becomes increasingly uncompetitive); Clostridium acetobutylicum [Fridovich 1972]
- NO3-; Clostridium acetobutylicum [Westheimer 1969]
- p-chloromercuriphenyl sulfonate; Clostridium acetobutylicum [Fridovich 1972]
- p-chloromercuriphenyl sulfonate (reversal by Cys); Clostridium acetobutylicum [Autor 1970b]
- SCN-; Paenibacillus polymyxa, Clostridium acetobutylicum [Kimura 1986, Westheimer 1969]
- Sodium-2-oxo-propanesulfonate (competitive); Clostridium acetobutylicum [Tagaki 1968d]
- Zn2+ (inhibits at above 5 mM); Clostridium acetobutylicum [Min 2013]

Ki:
- 0.0007 mM for 2,4-Pentanedione (at 25°C, in 50 mM phosphate buffer, pH 5.95); Clostridium acetobutylicum [Ho 2009]

KM:
- 0.94 mM for acetoacetate; Paenibacillus polymyxa [Kimura 1986]
- 10 mM for 3-oxo-3-phenylpropionic acid; Clostridium acetobutylicum [Fridovich 1972]
- 10 mM for acetoacetate (mutant enzyme K116N); Clostridium acetobutylicum [Highbarger 1996]
- 14.7 mM for acetoacetate (mutant enzyme K116R); Clostridium acetobutylicum [Highbarger 1996]
- 4.1 mM for acetoacetate (at 25°C, in 50 mM phosphate buffer, pH 5.95); Clostridium acetobutylicum [Ho 2009]
- 400 mM for acetoacetate (polymyxin MI); Paenibacillus polymyxa [Kimura 1986]
- 5.2 mM for acetoacetate; Clostridium acetobutylicum [Fridovich 1968]
- 5.7 mM for acetoacetate (at 25°C, in 50 mM phosphate buffer, pH 5.95); Chromobacterium violaceum [Ho 2009]
- 7 mM for acetoacetate; Clostridium acetobutylicum [Neece 1967]
- 8 mM for acetoacetate; Clostridium acetobutylicum [Fridovich 1972]
- 8.2 mM for acetoacetate (wild-type enzyme); Clostridium acetobutylicum [Highbarger 1996]
- 8.4 mM for acetoacetate (mutant enzyme K116C); Clostridium acetobutylicum [Highbarger 1996]

kcat:
- 1560 s-1 for acetoacetate (wild-type enzyme); Clostridium acetobutylicum [Highbarger 1996]
- 165 s-1 for acetoacetate (at 25°C, in 50 mM phosphate buffer, pH 5.95); Clostridium acetobutylicum [Ho 2009]
- 30 s-1 for acetoacetate (mutant enzyme K116N); Clostridium acetobutylicum [Highbarger 1996]
- 302 s-1 for acetoacetate (mutant enzyme K116R); Clostridium acetobutylicum [Highbarger 1996]
- 349 s-1 for acetoacetate (at 25°C, in 50 mM phosphate buffer, pH 5.95); Chromobacterium violaceum [Ho 2009]
- 38 s-1 for acetoacetate (mutant enzyme K116C); Clostridium acetobutylicum [Highbarger 1996]

Specific activity:
- 296 µmol/min/mg; Paenibacillus polymyxa [Kimura 1986]

Function:
- metabolism (the enzyme is involved in acetone biosynthesis); Clostridium acetobutylicum [Yang 2019]
- physiological function (enzyme AADC-catalyzed decarboxylation of acetoacetate is not the sole means for acetone generation); Clostridium beijerinckii [Han 2011]

Localisation:
- intracellular; Paenibacillus polymyxa [Kimura 1986]

Source tissue:
- cell culture; Paenibacillus polymyxa [Kimura 1986]
- cell culture (resting); Clostridium acetobutylicum [Ballongue 1985]

Variants:
- generation of an aadc deletion mutant, the mutant produces a maximum acetone concentration comparable to that produced by wild-type. Non-enzymatic decarboxylation of acetoacetate in vitro, under conditions similar to in vivo acetone-butanol-ethanol fermentation, produces 1.3 to 5.2 g/L acetone between pH 4.0-6.5 and explains why various knock-out and knockdown strategies designed to disrupt aadc in solventogenic Clostridium species do not eliminate acetone production during acetone-butanol-ethanol fermentation; Clostridium beijerinckii [Han 2011]
- metabolic engineering of Escherichia coli carrying the hybrid acetone-biosynthesis pathway for efficient acetone biosynthesis from acetate, simplified metabolic pathways of acetone biosynthesis by engineered Escherichia coli strain using acetate as carbon source under aerobic condition, overview. In the optimized hybrid acetone biosynthesis pathway, acetate is first converted into acetyl-CoA through ACS (acetyl-CoA synthetase) pathway or ACK-PTA pathway. Then, 2 mol of acetyl-CoA are condensed by thiolase to generate 1 mol of acetoacetyl-CoA. Acetoacetyl-CoA transferase transfers the CoA moiety from acetoacetyl-CoA to acetate, and forms acetoacetate and acetyl-CoA, which is part of endogenous acetate utilization pathway. Finally, acetoacetate is catalyzed to form acetone and carbon dioxide by acetoacetate decarboxylase. Construction of recombinant Escherichia coli strain MG1655 expressing the hybrid pathway consisting of thlA, atoDA, and adc, that produces high levels of acetone from acetate. Reducing the gluconeogenesis pathway has little effect on acetone production, while blocking the TCA cycle by knocking out the icdA gene enhances the yield of acetone significantly. As a result, acetone concentration increases up to 113.18 mM in 24 h by the resting cell culture coupling with gas-stripping methods. The engineered Escherichia coli strain with optimized hybrid acetone biosynthetic pathway can utilize acetate gas substrate efficiently to synthesize acetone without other non-gas byproducts; Clostridium acetobutylicum [Yang 2019]
- the butanol ratio increases from 70% to 80.05%, with acetone production reduced to approximately 0.21 g/l in the adc-disrupted mutant 2018adc; Clostridium acetobutylicum [Jiang 2009]
- E61Q (the catalytic activity of the mutant shows a decrease in kcat (about 20fold with no change in Km)); Clostridium acetobutylicum, Chromobacterium violaceum [Ho 2009]
- E76Q (the catalytic activity of the mutant shows a decrease in kcat, the mutant exhibits a slight downward shift of the pH optimum); Clostridium acetobutylicum [Ho 2009]
- E76Q (the catalytic activity of the mutant shows a decrease in kcat, the mutant exhibits aslight downward shift of the pH optimum); Chromobacterium violaceum [Ho 2009]
- E76Q (the mutant shows wild type activity); Clostridium acetobutylicum [Liu 2017]
- E76Q (the optimum pH value for the enzymatic activity remains essentially unchanged in the E76Q mutation); Clostridium acetobutylicum, Chromobacterium violaceum [Ishikita 2010]
- K115C (mutant enzymes K115C and K115Q are catalytically inactive at pH 5.95. Mutant enzymes K116C, K116N and K116R have reduced but significant activities); Clostridium acetobutylicum [Highbarger 1996]
- K115Q (mutant enzymes K115C and K115Q are catalytically inactive at pH 5.95. Mutant enzymes K116C, K116N and K116R have reduced but significant activities); Clostridium acetobutylicum [Highbarger 1996]
- R29Q (the catalytic activity of Arg29Gln does not increase at pH values above the wild type optimum for AAD of about 5.4); Clostridium acetobutylicum, Chromobacterium violaceum [Ho 2009]

Subunits:
- about 10 * 27000, SDS-PAGE; Paenibacillus polymyxa [Kimura 1986]
- x * 27519, calculation from nucleotide sequence; Clostridium acetobutylicum [Gerischer 1990]
- x * 29000, meniscus depletion method in presence of 6 M guanidium chloride or 4 M urea; Clostridium acetobutylicum [Tagaki 1968c]
- dodecamer; Clostridium acetobutylicum [Liu 2017]
- homodecamer (x-ray crystallography); Clostridium acetobutylicum, Chromobacterium violaceum [Ho 2009]
- homododecamer; Clostridium acetobutylicum, Chromobacterium violaceum [Ishikita 2010]

Molecular weight:
- 27000 Da (about 10 * 27000, SDS-PAGE); Paenibacillus polymyxa [Kimura 1986]
- 27519 Da (x * 27519, calculation from nucleotide sequence); Clostridium acetobutylicum [Gerischer 1990]
- 280000 Da (gel filtration); Paenibacillus polymyxa [Kimura 1986]
- 29000 Da (x * 29000, meniscus depletion method in presence of 6 M guanidium chloride or 4 M urea); Clostridium acetobutylicum [Tagaki 1968c]
- 33000 Da (native PAGE); Clostridium acetobutylicum [Gerischer 1990]
- 340000 Da (meniscus depletion method); Clostridium acetobutylicum [Tagaki 1968c]
- 365000 Da; Clostridium acetobutylicum, Chromobacterium violaceum [Ho 2009]

pH optimum:
- 5 (with levulinic acid); Clostridium acetobutylicum [Min 2013]
- 5.4; Clostridium acetobutylicum, Chromobacterium violaceum [Ho 2009]
- 5.9; Paenibacillus polymyxa [Kimura 1986]
- 6 (polymyxin MI); Paenibacillus polymyxa [Kimura 1986]
- 6 (wild-type enzyme); Clostridium acetobutylicum [Highbarger 1996]
- 6 (with acetoacetate); Clostridium acetobutylicum [Min 2013]

pH range:
- 3-8 (pH 3: about 50% of maximal activity, pH 8: about 40% of maximal activity); Paenibacillus polymyxa [Kimura 1986]
- 3.5-8 (activity range, profile overview); Clostridium acetobutylicum [Min 2013]
- 5-8 (pH 5: about 40% of maximal activity, pH 8: about 25% of maximal activity); Paenibacillus polymyxa [Kimura 1986]

Temperature optimum:
- 30 °C; Clostridium acetobutylicum [Min 2013]
- 30 °C (assay at); Paenibacillus polymyxa [Matiasek M.G.; Choudhury K.; Nemecek-Marshall 2001]

Temperature range:
- 20-45 °C (over 30% of maximal activity at 20°C and 45°C); Clostridium acetobutylicum [Min 2013]

pH stability:
- 10 (or higher, rapid and irreversible denaturation); Clostridium acetobutylicum [Westheimer 1969]
- 3 (or lower, rapid and irreversible denaturation); Clostridium acetobutylicum [Westheimer 1969]
- 4-9 (25°C, stable); Clostridium acetobutylicum [Fridovich 1972]
- 5-9 (stable); Clostridium acetobutylicum [Westheimer 1969]
- 5.5-9 (4°C, 23 h, stable); Paenibacillus polymyxa [Kimura 1986]

Thermal stability:
- acetylacetone protects against thermal inactivation; Clostridium acetobutylicum [Fridovich 1972, Autor 1970a]
- biphasic thermal inactivation. Acetylacetone protects more effectively in preventing the rapid phase than in preventing the slow phase of activity loss; Clostridium acetobutylicum [Autor 1970a]
- some enzyme is expressed and an equal amount is latent and may be measured only after its exposure to heat; Clostridium acetobutylicum [Neece 1967]
- 25 °C (pH 4-9, stable); Clostridium acetobutylicum [Fridovich 1972]
- 60 °C (30 min, stable up to); Paenibacillus polymyxa [Kimura 1986]
- 70 °C (above, biphasic irreversible inactivation); Clostridium acetobutylicum [Fridovich 1972]
- 80 °C (30 min, complete inactivation); Paenibacillus polymyxa [Kimura 1986]
- 80 °C (30 min: 50% loss of activity, without addition of acetylacetone, stable in presence of 1 mM acetylacetone); Clostridium acetobutylicum [Autor 1970a]
- 85 °C (30 min: 86% loss of activity, without addition of acetylacetone, stable in presence of 10 mM acetylacetone); Clostridium acetobutylicum [Autor 1970a]

Stability:
- rather easily inactivated by urea, guanidinium chloride and SDS; Clostridium acetobutylicum [Fridovich 1972, Westheimer 1969]
- the enzyme dissociates into subunit dimers at pH 8 in 4 M urea solution at low temperature. The subunit dimers can be reassociated to form native, active enzyme by diluting the urea solution with phosphate buffer at pH 6.0 in the presence of dithiothreitol; Clostridium acetobutylicum [Tagaki 1968d]

Storage:
- -20°C, stable for several months; Clostridium acetobutylicum [Fridovich 1972]

Crystal structure:
- AAD complexed with 2,4-pentanedione, hanging drop vapor diffusion method, using 18-20% (v/v) glycerol, 40 mM phosphate buffer, pH 5.95, 100 mM sarcosine and 14-15% (w/v) PEG 3350; Clostridium acetobutylicum, Chromobacterium violaceum [Ho 2009]

Cloning:
- expressed in Escherichia coli BL21(DE3) cells; Clostridium acetobutylicum, Chromobacterium violaceum [Ho 2009]
- expressed in Escherichia coli strain JM109; Clostridium acetobutylicum [Jojima 2008]
- expressed in Escherichia coli strains ATCC 11303 and TA11; Clostridium acetobutylicum [Hanai 2007]
- expression in Escherichia coli; Clostridium acetobutylicum [Gerischer 1990, Petersen 1990]
- gene aadc encoded in the sol operon, cloning of gene fragments aadc358-1 and aadc358-2 in Escherichia coli strain DH5alpha, expression as GFP-tagged enzyme; Clostridium beijerinckii [Han 2011]
- gene aadc, cloning in Escherichia coli strain DH5alpha, expression as GFP-tagged enzyme; Clostridium acetobutylicum [Han 2011]
- gene adc, recombinant expression in Escherichia coli, coexpression with gene thlA encoding for thiolase, gene ctfAB encoding for coenzyme A transferase, and Escherichia coli MG1655 genes atoB, encoding acetyl-CoA acetyltransferase, and atoDA, encoding for acetyl-CoA:acetoacetyl-CoA transferase subunit alpha and beta; Clostridium acetobutylicum [Yang 2019]
- recombinant expression of His6-tagged enzyme in Escherichia coli strain BL21(DE3), best induction over 24 h at 20°C with 1 mM IPTG; Clostridium acetobutylicum [Min 2013]

Purification:
- ammonium sulfate precipitation, DEAE-Sepharose column chromatography, and S-200 gel filtration; Clostridium acetobutylicum, Chromobacterium violaceum [Ho 2009]
- recombinant His6-tagged enzyme from Escherichia coli strain BL21(DE3) by nickel affinity chromatography; Clostridium acetobutylicum [Min 2013]

Application:
- analysis (the enzyme is a valuable tool for clinical analysis of ketone bodies in human plasma); Paenibacillus polymyxa [Kimura 1986]
- synthesis (acetoacetate decarboxylase from Clostridium acetobutylicum can act as a biocatalyst for decarboxylation of levulinic acid in an enzymatic system for synthesis of 2-butanone from levulinic acid); Clostridium acetobutylicum [Min 2013]
- synthesis (the engineered Escherichia coli strain with optimized hybrid acetone biosynthetic pathway can utilize acetate gas substrate efficiently to synthesize acetone without other non-gas byproducts providing a potential method for industrial biomanufacturing of acetone by engineered Escherichia coli strains from non-food based substrate); Clostridium acetobutylicum [Yang 2019]

Names used:
- AAD; Clostridium acetobutylicum, Chromobacterium violaceum [Ho 2009]
- AADase; Clostridium acetobutylicum, Chromobacterium violaceum [Ho 2009, Ishikita 2010, Liu 2017]
- AADC; Clostridium acetobutylicum, Clostridium beijerinckii [Jiang 2009, Han 2011, Min 2013]
- acetoacetic acid decarboxylase; Pseudomonas putida, Paenibacillus polymyxa, Clostridium beijerinckii, Clostridium acetobutylicum, Ruminiclostridium cellulolyticum [Matiasek M.G.; Choudhury K.; Nemecek-Marshall 2001, Ravagnani 2000]
- ADC; Clostridium acetobutylicum [Hanai 2007, Jojima 2008, Hoenicke 2014, Yang 2019]

References:
[Yan 1988] Yan, R.T.; Zhu, C.X.; Golemboski, C.; Chen, J.S. Expression of solvent-forming enzymes and onset of solvent production in batch cultures of Clostridium beijerinckii (1988), Appl. Environ. Microbiol., 54, 642-648.
[Kimura 1986] Kimura, Y.; Yasuda, N.; Tanigaki-Nagae, H.; Nakabayashi, T.; Matsunga, H.M; Kimura, M.; Matsuoka, A. Acetoacetate decarboxylase and a peptide with similar activity produced by Bacillus polymyxa (1986), Agric. Biol. Chem., 50, 2509-2516.
[Rozzel 1984] Rozzel, J.D.; Benner, S.A. Stereochemical imperative in enzymic decarboxylation. Stereochemical course of the decarboxylation catalyzed by acetoacetate decarboxylase (1984), J. Am. Chem. Soc., 106, 4937-4941.
[Benner 1981] Benner, S.A.; Rozzel, J.D. Stereospecificity and stereochemical infidelity of acetoacetate decarboxylase (AAD) (1981), J. Am. Chem. Soc., 103, 993-994.
[Kluger 1974] Kluger, R.; Nakaoka, K. Inhibition of acetoacetate decarboxylase by ketophosphonates. Structural and dynamic probes of the active site (1974), Biochemistry, 13, 910-914.
[Fridovich 1972] Fridovich, I. Acetoacetate decarboxylase (1972), The Enzymes, 3rd Ed. (Boyer, P. D. , ed. ), 6, 255-270.
[Autor 1970a] Autor, A.P.; Fridovich, I. The thermal inactivation of acetoacetate decarboxylase (1970), J. Biol. Chem., 245, 5223-5227.
[Autor 1970b] Autor, A.P.; Fridovich, I. The interactions of acetoacetate decarboxylase with carbonyl compounds, hydrogen cyanide, and an organic mercurial (1970), J. Biol. Chem., 245, 5214-5222.
[Westheimer 1969] Westheimer, F.H. Acetoacetate decarboxylase from Clostridium acetobutylicum (1969), Methods Enzymol., 14, 231-241.
[Tagaki 1968a] Tagaki, W.; Guthrie, J.P.; Westheimer, F.H. Acetoacetate decarboxylase. Reaction with acetopyruvate (1968), Biochemistry, 7, 905-913.
[Tagaki 1968b] Tagaki, W.; Westheimer, F.H. Acetoacetate decarboxylase. Catalysis of hydrogen-deuterium exchange in acetone (1968), Biochemistry, 7, 901-905.
[Tagaki 1968c] Tagaki, W.; Westheimer, F.H. Acetoacetate decarboxylase. The molecular weight of the enzyme and subunits (1968), Biochemistry, 7, 895-900.
[Tagaki 1968d] Tagaki, W.; Westheimer, F.H. Acetoacetate decarboxylase. Reassociation of subunits (1968), Biochemistry, 7, 891-894.
[Fridovich 1968] Fridovich, I. A study of the interaction of acetoacetic decarboxylase with several inhibitors (1968), J. Biol. Chem., 243, 1043-1051.
[Neece 1967] Neece, M.S.; Fridovich, I. Acetoacetic decarboxylase. Activation by heat (1967), J. Biol. Chem., 242, 2939-2944.
[O'Leary 1968] O'Leary, M.H.; Westheimer, F.H. Acetoacetate decarboxylase. Selective acetylation of the enzyme (1968), Biochemistry, 7, 913-919.
[Ballongue 1985] Ballongue, J.; Amine, J.; Masion, E.; Petitdemange, H.; Gay, R. Induction of acetoacetate decarboxylase in Clostridium acetobutylicum (1985), FEMS Microbiol. Lett., 29, 273-277.
[Gerischer 1990] Gerischer, U.; Durre, P. Cloning, sequencing, and molecular analysis of the acetoacetate decarboxylase gene region from Clostridium acetobutylicum (1990), J. Bacteriol., 172, 6907-6918.
[Highbarger 1996] Highbarger, L.A.; Gerlt, J.A.; Kenyon, G.L. Mechanism of the reaction catalyzed by acetoacetate decarboxylase. Importance of lysine 116 in determining the pKa of the active-site lysine 115 (1996), Biochemistry, 35, 41-46.
[Petersen 1990] Petersen, D.J.; Bennett, G.N. Purification of acetoacetate decarboxylase from Clostridium acetobutylicum ATCC 824 and cloning of the acetoacetate decarboxylase gene in Escherichia coli (1990), Appl. Environ. Microbiol., 56, 3491-3498.
[Matiasek M.G.; Choudhury K.; Nemecek-Marshall 2001] Matiasek M.G.; Choudhury K.; Nemecek-Marshall, M.; Fall, R. Volatile ketone formation in bacteria: release of 3-oxopentanoate by soil pseudomonads during growth on heptanoate (2001), Curr. Microbiol., 42, 276-281.
[Ravagnani 2000] Ravagnani, A.; Jennert, K.C.B.; Steiner, E.; Grunberg, R.; Jefferies, J.R.; Wilkinson, S.R.; Young, D.I.; Tidswell, E.C.; Brown, D.P.; Youngman, P.; Morris, J.G.; Young M. Spo0A directly controls the switch from acid to solvent production in solvent-forming clostridia (2000), Mol. Microbiol., 37, 1172-1185.
[Hanai 2007] Hanai, T.; Atsumi, S.; Liao, J.C. Engineered synthetic pathway for isopropanol production in Escherichia coli (2007), Appl. Environ. Microbiol., 73, 7814-7818.
[Jojima 2008] Jojima, T.; Inui, M.; Yukawa, H. Production of isopropanol by metabolically engineered Escherichia coli (2008), Appl. Microbiol. Biotechnol., 77, 1219-1224.
[Jiang 2009] Jiang, Y.; Xu, C.; Dong, F.; Yang, Y.; Jiang, W.; Yang, S. Disruption of the acetoacetate decarboxylase gene in solvent-producing Clostridium acetobutylicum increases the butanol ratio (2009), Metab. Eng., 11, 284-291.
[Ho 2009] Ho, M.C.; Menetret, J.F.; Tsuruta, H.; Allen, K.N. The origin of the electrostatic perturbation in acetoacetate decarboxylase (2009), Nature, 459, 393-397.
[Ishikita 2010] Ishikita, H. Origin of the pKa shift of the catalytic lysine in acetoacetate decarboxylase (2010), FEBS Lett., 584, 3464-3468.
[Han 2011] Han, B.; Gopalan, V.; Ezeji, T.C. Acetone production in solventogenic Clostridium species: new insights from non-enzymatic decarboxylation of acetoacetate (2011), Appl. Microbiol. Biotechnol., 91, 565-576.
[Min 2013] Min, K.; Kim, S.; Yum, T.; Kim, Y.; Sang, B.I.; Um, Y. Conversion of levulinic acid to 2-butanone by acetoacetate decarboxylase from Clostridium acetobutylicum (2013), Appl. Microbiol. Biotechnol., 97, 5627-5634.
[Hoenicke 2014] Hoenicke, D.; Luetke-Eversloh, T.; Liu, Z.; Lehmann, D.; Liebl, W.; Ehrenreich, A. Chemostat cultivation and transcriptional analyses of Clostridium acetobutylicum mutants with defects in the acid and acetone biosynthetic pathways (2014), Appl. Microbiol. Biotechnol., 98, 9777-9794 .
[Liu 2017] Liu, Y.; Patel, A.; Burger, S.; Ayers, P. Benchmarking pKa prediction methods for Lys115 in acetoacetate decarboxylase (2017), J. Mol. Model., 23, 155 .
[Yang 2019] Yang, H.; Huang, B.; Lai, N.; Gu, Y.; Li, Z.; Ye, Q.; Wu, H. Metabolic engineering of Escherichia coli carrying the hybrid acetone-biosynthesis pathway for efficient acetone biosynthesis from acetate (2019), Microb. Cell Fact., 18, 0000.